Organism: Salmonella gallinarum (strain 287/91 / NCTC 13346)

Member: Lipoprotein signal peptidase, gene lspA (SG0050), UniProt B5RG82, EC 3.4.23.36
  Release of signal peptides from bacterial membrane prolipoproteins. Hydrolyzes -Xaa-Yaa-Zaa-|-(S,diacylglyceryl)Cys-, in which Xaa is hydrophobic (preferably Leu), and Yaa (Ala or Ser) and Zaa (Gly or Ala) have small, neutral side chains.
  Location: Cell inner membrane; Multi-pass membrane protein
  Function: This protein specifically catalyzes the removal of signal peptides from prolipoproteins.
  Evidence for the pathway: by sequence model

Pathway: lipoprotein biosynthesis (signal peptide cleavage) (protein modification) in Salmonella gallinarum (strain 287/91 / NCTC 13346).
